CDK11B (cyclin-dependent kinase 11B)
Signalling relations curated in SPIKE. Organism: Homo sapiens.

- Member of: CDKs (family)
- Downstream: CDK11B inhibits (-) EIF3F by mrna stability [Shi 2009, PMID 19245811]
- Interacts with: URM1 (Y2H) [PMID 16169070, 17145710]; RNPS1 (Y2H) [PMID 17145710, 17353931]; PAK1 (Y2H) [PMID 16413544, 17145710]; EIF3F [PMID 19245811]; KAT7 [PMID 15963510]